Automatic matches of the figure's words to Homo sapiens gene names (unchecked): CCL2, NFKB1, TRIM63, CHUK, IKBKB, MAPK14, NFKBIA, TLR1, TLR4, TLR8, IKBKG, TLR9, TLR7, TLR2, TLR5, MAPK11, MAPK12, TNFRSF9, MAPK13, FBXO32, TLR6, TLR10, MAPK1, MAPK3, TNFSF9, TNF, TLR3, TNFRSF1A

Caption: Schematic representation of the effect of quercetin on obesity-induced skeletal muscle inflammation and muscle atrophy. Obesity leads to infiltration of macrophages and increases FFA in skeletal muscle. Macrophages release inflammatory cytokines and/or directly contact muscle cells, leading to activation of inflammatory signaling pathways, which are also induced by binding of FFA to TLRs. The inflammatory signaling pathway induces expression of atrogenes. This leads to loss of muscle mass, and these changes ultimately contribute to local and systemic insulin resistance. Quercetin inhibits macrophage infiltration and activation of inflammatory pathways, leading to diminished expression of atrophic genes.
Paper: Quercetin Protects against Obesity-Induced Skeletal Muscle Inflammation and Atrophy. Ngoc Hoan Le, et al. Mediators Inflamm. 2014;2014:834294. PMC4295595, Figure 5
Pathway figure: The effect of quercetin on obesity-induced skeletal muscle inflammation and muscle atrophy
